ZBTB25 protein (gene ZBTB25, UniProt B0JYK0, BMDBP02322)

Organism: Bos taurus
Type: enzyme
General function: Involved in protein binding

Associated metabolites:
Zinc